Possible Homo sapiens genes, matched automatically to the figure's text: ZC3H15, KEAP1, NQO1, GCLC

Caption: Schemic working model revealing the possible role of ZC3H15 in mediating BCP. ZC3H15 expression levels were upregulated in spinal cord tissues of mice during BCP progression, which was involved in oxidative stress in neurons through maintaining KEAP1 stability and inducing NRF2 degradation, as well as inflammatory response in microglial cells through blocking the IκBα/NF-κB signaling pathway. These events mediated by ZC3H15 finally contributed to the progression of BCP
Paper: ZC3H15 suppression ameliorates bone cancer pain through inhibiting neuronal oxidative stress and microglial inflammation. Li-Quan Huang, et al. Neoplasia. 2025 Mar;61(NA). PMC11847137, F9
Pathway figure: Schemic working model revealing the possible role of ZC3H15 in mediating BCP
